Organism: Homo sapiens
Source: CORUM
Cell line: HEK293 cells
Purification: comigration in non denaturing gel electrophoresis
Reference: PMID 10523646

Subunits (3):
- PBX1 (PBX homeobox 1): Pre-B-cell leukemia transcription factor 1
- MEIS1 (Meis homeobox 1): Homeobox protein Meis1
- HOXD10 (homeobox D10): Homeobox protein Hox-D10

Complex: HOXD10-MEIS1-PBX1 complex
MEIS1 and PBX1 are non-DNA-binding partners in the protein complex. DNA binding is required for the formation of the complex.
Functions: regulation of DNA-templated transcription
